A lipid-related gene of Drosophila melanogaster (LIPID MAPS Proteome Database).

Catalytic Activity: Pyruvate + [dihydrolipoyllysine-residue acetyltransferase] lipoyllysine = [dihydrolipoyllysine-residue acetyltransferase] S-acetyldihydrolipoyllysine + CO(2).
Cofactor: Note=Thiamine pyrophosphate. ;
Function: The pyruvate dehydrogenase complex catalyzes the overall conversion of pyruvate to acetyl-CoA and CO(2).
GO function: pyruvate dehydrogenase (acetyl-transferring) activity (IEA)
GO process: glycolytic process (IEA)
GO component: intracellular membrane-bounded organelle (IEA)
Domains: Dehydrogenase, E1 component; Pyruvate dehydrogenase (acetyl-transferring) E1 component, alpha subunit, subgroup y; Thiamin diphosphate-binding fold

Name of this entry: CG7024, CG7024 gene product from transcript CG7024-RA (Drosophila melanogaster).